Pathway figure: Lipin proteins and glycerolipid metabolism: roles at the ER membrane and beyond
Paper: Lipin proteins and glycerolipid metabolism: roles at the ER membrane and beyond. Peixiang Zhang, et al. Biochim Biophys Acta. ;1859(9 Pt B):1583-1595. PMC5688847, F1
Candidate Mus musculus genes, from OCR of the figure and alias matching: pc, Ps, Tag

Caption: The primary route for triacylglycerol synthesis in most mammalian tissues involves the sequential transfer of acyl CoAs to a glycerol 3-phosphate backbone by the action of acyltransferases (GPAT, AGPAT, DGAT), and removal of the phosphate group by the action of lipin phosphatidic acid phosphatases (PAP). This pathway also provides building blocks for zwitterionic and anionic phospholipids. The acyltransferases are membrane-resident proteins, whereas lipins may reside in the cytosol and transiently interact with membranes containing the lipid substrate, PA. GPAT, glycerol 3-phosphate acyltransferase; AGPAT, acylglycerol 3-phosphate acyltransferase; DGAT, acyl CoA:diacylglycerol acyltransferase; LPA, lysophosphatidic acid; PA, phosphatidic acid; DAG, diacylglycerol; TAG, triacylglycerol; CL, cardiolipin; PI, phosphatidylinositol; PC, phosphatidylcholine; PE, phosphatidylethanolamine; PS, phosphatidylserine.
